A drug

Properties
Formula: C17H21NO2
Exact mass: 271.1572
Mol weight: 271.35

Efficacy
Analgesic (narcotic), Opioid receptor agonist

Interactions
DDI search

Class
Analgesic
DG01984  Opioid analgesics

Name of this drug: Desomorphine (INN)
KEGG drug D12670

Classification
Drug groups > Analgesic > DG01984  Opioid analgesics
Narcotics and psychotropics in Japan [br08308.html] > Narcotics by Control Act Article 2 Table 1 (76 substances)

Cross-references
CAS: 427-00-9
PubChem: 497621083
